Data on one enzyme class from the literature (BRENDA) (part 3 of 3)
Reaction: (S)-2-haloacid + H2O = (R)-2-hydroxyacid + halide

Adamu, A.; Wahab, R.A.; Shamsir, M.S.; Aliyu, F.; Huyop, F. Deciphering the catalytic amino acid residues of l-2-haloacid dehalogenase (DehL) from Rhizobium sp. RC1 An in silico analysis (2017), Comput. Biol. Chem., 70, 125-132 .
Organisms: Rhizobium sp. RC1
Reaction and mechanism: (S)-2-haloacid + H2O = (R)-2-hydroxyacid + halide (it is hypothesized that, in DehL, catalysis is initiated by a nucleophilic attack launched by the side-chain carboxyl of Asp13 on the C2 of L-2CP to form an ester intermediate, which is subsequently hydrolyzed by a water molecule activated by His184 followed by product release)
Variants: D13A (significant decrease in the free energy of binding for the DehL-L-2-chloropropionic acid model complex, indicating the involvement of the residue in catalysis and/or structural integrity of the active site); H184A (significant decrease in the free energy of binding for the DehL-L-2-chloropropionic acid model complex, indicating the involvement of the residue in catalysis and/or structural integrity of the active site); M48A (significant decrease in the free energy of binding for the DehL-L-2-chloropropionic acid model complex, indicating the involvement of the residue in catalysis and/or structural integrity of the active site); R51A (significant decrease in the free energy of binding for the DehL-L-2-chloropropionic acid model complex, indicating the involvement of the residue in catalysis and/or structural integrity of the active site); T17A (significant decrease in the free energy of binding for the DehL-L-2-chloropropionic acid model complex, indicating the involvement of the residue in catalysis and/or structural integrity of the active site)

Kumar, A.; Pillay, B.; Olaniran, A.O. L-2-Haloacid dehalogenase from Ancylobacter aquaticus UV5 Sequence determination and structure prediction (2016), Int. J. Biol. Macromol., 83, 216-225 .
Organisms: Ancylobacter aquaticus, Ancylobacter aquaticus UV5
Substrates and products: 2,2-dichloropropionate + H2O -> propionate + HCl (53% of the activity compared to monochloroacetate) [Ancylobacter aquaticus, Ancylobacter aquaticus UV5]; L-2-monochloropropionate + H2O -> D-2-hydroxypropionate + HCl (activity with D-2-monochloropropionate is 5% compared to activity with L-2-monochloropropionate) [Ancylobacter aquaticus, Ancylobacter aquaticus UV5]; monobromoacetate + H2O -> glycolate + HBr (86% of the activity compared to monochloroacetate) [Ancylobacter aquaticus, Ancylobacter aquaticus UV5]; monochloroacetate + H2O -> glycolate + HCl [Ancylobacter aquaticus, Ancylobacter aquaticus UV5]; monoiodoacetate + H2O -> glycolate + HI (73% of the activity compared to monochloroacetate) [Ancylobacter aquaticus, Ancylobacter aquaticus UV5]
KM: 0.47 mM for Monochloroacetate (pH 9.0, 30°C) [Ancylobacter aquaticus]
kcat: 0.08 s-1 for Monochloroacetate (pH 9.0, 30°C) [Ancylobacter aquaticus]
Subunits: x * 25000, SDS-PAGE [Ancylobacter aquaticus]
Molecular weight: 24238 Da (calculated from sequence) [Ancylobacter aquaticus]; 25000 Da (SDS-PAGE) [Ancylobacter aquaticus]
pH optimum: 9 [Ancylobacter aquaticus]
pH range: 5-11 (pH 5.0: about 55% of maximal activity, pH 11.0: about 50% of maximal activity) [Ancylobacter aquaticus]
Temperature optimum: 37 °C [Ancylobacter aquaticus]
Temperature range: 25-45 °C (25°C: about 45% of maximal activity, 45°C: about 45% of maximal activity) [Ancylobacter aquaticus]
pI: 5.18 (calculated from sequence) [Ancylobacter aquaticus]
pH stability: 7-10 (the enzyme is stable between pH 7-10 retaining 100% of its activity) [Ancylobacter aquaticus]
Thermal stability: 50 °C (30 min, 50% loss of activity) [Ancylobacter aquaticus]; 60 °C (rapid inactivation) [Ancylobacter aquaticus]
Storage: -20°C, 50 mM Tris-PO4 buffer (pH 9.0), purified protein retains about 90% activity after storage for 3 months [Ancylobacter aquaticus]

Wang, Y.; Cao, X.; Feng, Y.; Xue, S. Environment-induced conformational and functional changes of L-2-haloacid dehalogenase (2016), J. Biosci. Bioeng., 121, 491-496 .
Organisms: Pseudomonas putida
Substrates and products: (S)-2-chloropropionate + H2O -> (R)-2-hydroxypropionic acid + chloride; the alpha-helical structure of the enzyme plays a significant role during catalysis, while beta-sheet formation is a functional disadvantage. Analysis of environment-induced conformational and functional changes of 2-haloacid dehalogenase is informative for understanding the molecular basis of its stability and the design of the enzyme for future biotechnological applications in conjunction with its biochemical properties
Metals and ions: Ag+ (1 mM, no activity is retained); Ca2+ (1 mM, induced 3.4% decrease in alpha-helix, 4.4% increase in beta-sheet, respectively, with less than 25% activity loss in activity); Cu2+ (1 mM, induces the transition of alpha-helix to beta-sheet and random coil at the same time with more than half of the enzymatic activity loss); Hg2+ (1 mM, no activity is retained); little effects on alpha-helix and HadL AJ1 activity are observed with the presence of 1 mM Co2+; Zn2+ (1 mM, induced 5.1% decrease in alpha-helix, 5.4% increase in beta-sheet, respectively, with less than 25% activity loss in activity)
Subunits: homodimer (2 * 26800, SDS-PAGE)
Molecular weight: 53800 Da (gel filtration)
pH optimum: 10
pH range: 9-11 (pH 9.0: about 60% of maximal activity, pH 11.0: about 60% of maximal activity)
Temperature optimum: 50 °C
Temperature range: 40-60 °C (40°C: about 40% of maximal activity, 60°C: about 70% of maximal activity)
pH stability: 7-8 (24 h, structural and functional stability)
Cloning: expression in Escherichia coli BL21

Enzyme: EC 3.8.1.2: (S)-2-haloacid dehalogenase.
Adamu 2017, Protein: Q53187
Adamu 2017, Names used: DehL; L-2-haloacid dehalogenase
Kumar 2016, Names used: L-2-DhlB [Ancylobacter aquaticus]; L-2-haloacid dehalogenase [Ancylobacter aquaticus]
Wang 2016, Protein: hadL (Q52087)
Wang 2016, Names used: HadL AJ1